MNXR113826: (2S)-2-amino-3-[(carbamoylamino)oxy]propanoate 2-epimerase

Reaction: O-ureido-D-serine = O-ureido-L-serine
Mass and charge balanced.
Compounds:
- O-ureido-D-serine (MNXM145790; chebi:74158), C4H9N3O4, charge 0, SMILES NC(=O)NOC[C@@H]([NH3+])C(=O)[O-]
- O-ureido-L-serine (MNXM145791; chebi:73389), C4H9N3O4, charge 0, SMILES NC(=O)NOC[C@H]([NH3+])C(=O)[O-]
EC numbers: 5.1.1.19 (O-ureido-serine racemase)

The same reaction in each source database:
- KEGG R10488 ((2S)-2-amino-3-[(carbamoylamino)oxy]propanoate 2-epimerase): O-Ureido-L-serine <=> O-Ureido-D-serine
- MetaCyc RXN-14459: O-ureido-L-serine <=> O-ureido-D-serine
- Rhea 36707: O-ureido-L-serine = O-ureido-D-serine
- ModelSEED rxn40275 ((2S)-2-amino-3-[(carbamoylamino)oxy]propanoate 2-epimerase): O-Ureido-L-serine = O-Ureido-D-serine
